Pathway figure: Regulation of p53 by Mdm2 E3 Ligase Function is Dispensable in Embryogenesis and Development but Essential in Response to DNA Damage
Paper: Regulation of p53 by Mdm2 E3 Ligase Function is Dispensable in Embryogenesis and Development but Essential in Response to DNA Damage. Laura A. Tollini, et al. Cancer Cell. ;26(2):235-247. PMC4369778, F7

Caption: Model depicting Mdm2:MdmX heterodimer regulation of p53 before and after activation of the p53 stress response pathway.
